Reaction: NADH + H(+) + O-[S-(2E,15Z-tetratriacontadienoylpantetheine)-4'-phosphoryl]-L-serine residue = O-[S-(15Z-tetratriacontenoylpantetheine)-4'-phosphoryl]-L-serine(1-) residue + NAD(+)
Mass and charge balanced.
Compounds:
- NADH (MNXM10; chebi:57945), C21H27N7O14P2, charge -2, SMILES NC(=O)C1=CN([C@@H]2O[C@H](COP(=O)([O-])OP(=O)([O-])OC[C@H]3O[C@@H](N4C=NC5=C4N=CN=C5N)[C@H](O)[C@@H]3O)[C@@H](O)[C@H]2O)C=CC1
- H(+) (MNXM1; mnx:PROTON), H, charge 1, SMILES [H+]
- O-[S-(2E,15Z-tetratriacontadienoylpantetheine)-4'-phosphoryl]-L-serine residue (MNXM9165; chebi:87875), C48H87N3O9PS*2, charge -1, SMILES [*]N[C@@H](COP(=O)([O-])OCC(C)(C)[C@@H](O)C(=O)NCCC(=O)NCCSC(=O)/C=C/CCCCCCCCCCC/C=C\CCCCCCCCCCCCCCCCCC)C([*])=O
- O-[S-(15Z-tetratriacontenoylpantetheine)-4'-phosphoryl]-L-serine(1-) residue (MNXM11080; chebi:87877), C48H89N3O9PS*2, charge -1, SMILES [*]N[C@@H](COP(=O)([O-])OCC(C)(C)[C@@H](O)C(=O)NCCC(=O)NCCSC(=O)CCCCCCCCCCCCC/C=C\CCCCCCCCCCCCCCCCCC)C([*])=O
- NAD(+) (MNXM8; chebi:57540), C21H26N7O14P2, charge -1, SMILES NC(=O)C1=CC=C[N+]([C@@H]2O[C@H](COP(=O)([O-])OP(=O)([O-])OC[C@H]3O[C@@H](N4C=NC5=C4N=CN=C5N)[C@H](O)[C@@H]3O)[C@@H](O)[C@H]2O)=C1

The same reaction in each source database:
- MetaCyc: a cis-delta15-C34:1-[acp] + NAD+ <= a trans-delta2-cis-delta15-C34:2-[acp] + NADH + H+
- ModelSEED: NADH + H+ + a trans-delta2-cis-delta15-C34:2-[acp] = NAD + a cis-delta15-C34:1-[acp]

Names: trans-delta2-cis-delta15-C34:2-[acyl-carrier protein] reductase (NADPH, B-specific); RXN1G-396.c; RXN1G-396.d; enoyl-[acyl-carrier-protein] reductase (NADPH, Si-specific); meromycolic acid enoyl-[acyl-carrier-protein] reductase
EC numbers: 1.3.1.10 (enoyl-[acyl-carrier-protein] reductase (NADPH, Si-specific)); 1.3.1.118 (meromycolic acid enoyl-[acyl-carrier-protein] reductase)
Source identifiers: MetaCyc RXN1G-396, ModelSEED rxn26645, ModelSEED rxn38622
MetaNetX MNXR123561
